One subsystem of Pseudomonas aeruginosa PA14 (BioModels MODEL2205090001), a genome-scale metabolic model of Pseudomonas aeruginosa UCBPP-PA14: 1 reaction and 8 genes.
The model assigns no subsystems; reactions are grouped by the KEGG pathway of their KEGG reaction, so a group may be only a fragment of its pathway.

reaction | equation | compartment | EC | gene rule | PMID
Urease | 2 H+ + H2O + Urea → CO2 + 2 Ammonium | cytosol | 3.5.1.5 | PA14_64350 and PA14_64370 and PA14_64390 and PA14_64335 and PA14_64650 and PA14_64660 and PA14_64670 and PA14_64680 | -

Subsystem: Atrazine degradation